Pathway: riboflavin biosynthesis
Organism: Bacillus cereus (strain ATCC 10987 / NRS 248)

Class: Cofactor biosynthesis

Sub-pathway: 2-hydroxy-3-oxobutyl phosphate from D-ribulose 5-phosphate
Step 1 of 1: Riboflavin biosynthesis protein RibBA, gene ribBA (BCE_4181), UniProt Q731I5, EC 4.1.99.12, 3.5.4.25
  D-ribulose 5-phosphate = (2S)-2-hydroxy-3-oxobutyl phosphate + formate + H(+) [RHEA:18457]
  GTP + 4 H2O = 2,5-diamino-6-hydroxy-4-(5-phosphoribosylamino)-pyrimidine + formate + 2 phosphate + 3 H(+) [RHEA:23704]
  Cofactors: Mg(2+), Mn(2+), Zn(2+)
  Evidence for the pathway: by sequence model

Sub-pathway: 5-amino-6-(D-ribitylamino)uracil from GTP
Step 1 of 4: Riboflavin biosynthesis protein RibBA, gene ribBA (BCE_4181), UniProt Q731I5, EC 4.1.99.12, 3.5.4.25
  D-ribulose 5-phosphate = (2S)-2-hydroxy-3-oxobutyl phosphate + formate + H(+) [RHEA:18457]
  GTP + 4 H2O = 2,5-diamino-6-hydroxy-4-(5-phosphoribosylamino)-pyrimidine + formate + 2 phosphate + 3 H(+) [RHEA:23704]
  Cofactors: Mg(2+), Mn(2+), Zn(2+)
  Evidence for the pathway: by sequence model

Sub-pathway: riboflavin from 2-hydroxy-3-oxobutyl phosphate and 5-amino-6-(D-ribitylamino)uracil
Step 1 of 2: 6,7-dimethyl-8-ribityllumazine synthase, gene ribH (BCE_4182), UniProt P61719, EC 2.5.1.78
  (2S)-2-hydroxy-3-oxobutyl phosphate + 5-amino-6-(D-ribitylamino)uracil = 6,7-dimethyl-8-(1-D-ribityl)lumazine + phosphate + 2 H2O + H(+) [RHEA:26152]
  Function: Catalyzes the formation of 6,7-dimethyl-8-ribityllumazine by condensation of 5-amino-6-(D-ribitylamino)uracil with 3,4-dihydroxy-2-butanone 4-phosphate. This is the penultimate step in the biosynthesis of riboflavin.
  Evidence for the pathway: by sequence model
